Phospho1, phosphatase, orphan 1 (Mus musculus)

Lipid-related gene in the LIPID MAPS Proteome Database (LMP005719). Gene ID 237928. UniProt Q8R2H9.

Synonyms: D11Moh36; Phospo1
Alternate names: phosphoethanolamine/phosphocholine phosphatase
Map Location: 11 D 11 59.01 cM
EC Number: 3.1.3.75
Catalytic Activity: O-phosphoethanolamine + H(2)O = ethanolamine + phosphate.
Catalytic Activity: Phosphocholine + H(2)O = choline + phosphate.
Cofactor: Name=Mg(2+); Xref=ChEBI:CHEBI:18420; Evidence={ECO:0000250};
Function: Phosphatase that has a high activity toward phosphoethanolamine (PEA) and phosphocholine (PCho). Involved in the generation of inorganic phosphate for bone mineralization. {ECO:0000269 PubMed:17227223}.
Similarity: Belongs to the HAD-like hydrolase superfamily. PHOSPHO family. {ECO:0000305}.
Tissue Specificity: Has a 120-fold higher level of expression in bone compared with a range of soft tissues. {ECO:0000269 PubMed:17227223}.
KEGG pathways: Glycerophospholipid metabolism; Metabolic pathways
Reactome pathways: Synthesis of PC; Synthesis of PE
GO function: metal ion binding (IEA); pyrophosphatase activity (IEA)
GO process: bone mineralization involved in bone maturation (IMP); endochondral ossification (IMP); regulation of bone mineralization (IEA)
GO component: extracellular matrix (IDA); extracellular membrane-bounded organelle (IDA); Fphosphocholine phosphatase activity (IEA); Fphosphoethanolamine phosphatase activity (IEA)
Domains: HAD-like domain; HAD-superfamily hydrolase, subfamily IB, PSPase-like; Phosphatase PHOSPHO-type; Pyridoxal phosphate phosphatase-related